Reaction: 1,2-Diacyl-sn-glycerol(16:0/16:1(9Z)) + Phosphatidylethanolamine(22:6(4Z,7Z,10Z,13Z,16Z,19Z)/18:3(6Z,9Z,12Z)) = 1-22:6(4Z,7Z,10Z,13Z,16Z,19Z)-2-lysophosphatidylethanolamine + Triacylglycerol (16:0/16:1(9Z)/18:3(6Z,9Z,12Z))
Not balanced or not checked.
Compounds:
- 1,2-Diacyl-sn-glycerol(16:0/16:1(9Z)) (MNXM1091511; biggM:12dgr1601619Z)
- Phosphatidylethanolamine(22:6(4Z,7Z,10Z,13Z,16Z,19Z)/18:3(6Z,9Z,12Z)) (MNXM1093918; biggM:pe226n3183n6)
- 1-22:6(4Z,7Z,10Z,13Z,16Z,19Z)-2-lysophosphatidylethanolamine (MNXM1091658; biggM:1agpe226)
- Triacylglycerol (16:0/16:1(9Z)/18:3(6Z,9Z,12Z)) (MNXM1094178; biggM:tag1601619Z183n6)

The same reaction in each source database:
- BiGG: 1-22:6(4Z,7Z,10Z,13Z,16Z,19Z)-2-lysophosphatidylethanolamine + Triacylglycerol (16:0/16:1(9Z)/18:3(6Z,9Z,12Z)) = 1,2-Diacyl-sn-glycerol(16:0/16:1(9Z)) + Phosphatidylethanolamine(22:6(4Z,7Z,10Z,13Z,16Z,19Z)/18:3(6Z,9Z,12Z))

Names: Phospholipid: diacylglycerol acyltransferase (16:0/16:1(9Z)/18:3(6Z,9Z,12Z))

Source identifiers: BiGG PLDAGAT_PALM_HDE_GLNA_PE_16_c
MetaNetX MNXR161994
